# Basal cell carcinoma
KEGG disease H00039
Category: Cancer

Cancer of the skin is the most common cancer in Caucasians and basal cell carcinomas (BCC) account for 90% of all skin cancers. The vast majority of BCC cases are sporadic, though there is a rare familial syndrome basal cell nevus syndrome (BCNS, or Gorlin syndrome) that predisposes to development of BCC. In addition, there is strong epidemiological and genetic evidence that demonstrates UV exposure as a risk factor of prime importance. The development of basal cell carcinoma is associated with constitutive activation of sonic hedgehog signaling. The mutations in SMOH, PTCH1, and SHH in BCCs result in continuous activation of target genes. At a cellular level, sonic hedgehog signaling promotes cell proliferation. Mutations in TP53 are also found with high frequency (>50%) in sporadic BCC.

Genes:
* (BCC1) SMO (smoothened, frizzled class receptor)
* (BCC1) PTCH1 (patched 1)
* (BCC1) PTCH2 (patched 2)
* (BCC1) RASA1 (RAS p21 protein activator 1)
* (BCC7) TP53 (tumor protein p53)

Pathways:
* IGSF CAM signaling (hsa04517)

Networks:
* Basal cell carcinoma (nt06269)
* HH signaling (nt06501)
* IgSF CAM signaling (nt06546)

Drugs:
* Fluorouracil
* Cemiplimab
* Vismodegib
* Sonidegib phosphate

Disease pathway maps:
* Basal cell carcinoma (hsa05217)

Classification:
* Human diseases in ICD-11 classification > 02 Neoplasms > Malignant neoplasms, except primary neoplasms of lymphoid, haematopoietic, central nervous system or related tissues > Malignant neoplasms, stated or presumed to be primary, of specified sites, except of lymphoid, haematopoietic, central nervous system or related tissues > Malignant neoplasms of skin > 2C32  Basal cell carcinoma of skin
* Pathway-based classification of diseases > Signal transduction > nt06526  MAPK signaling
* Pathway-based classification of diseases > Signal transduction > nt06501  HH signaling
* Pathway-based classification of diseases > Cellular processes > nt06546  IgSF CAM signaling
* Cancer-associated carbohydrates [br08441.html]

Cross-references:
* ICD-11: 2C32
* MeSH: D002280
* OMIM: 605462 614740

References:
* Daya-Grosjean L and Couve-Privat S. Sonic hedgehog signaling in basal cell carcinomas. Cancer Lett 225:181-92 (2005) doi:10.1016/j.canlet.2004.10.003
* Khavari PA. Modelling cancer in human skin tissue. Nat Rev Cancer 6:270-80 (2006) doi:10.1038/nrc1838
* Tsai KY and Tsao H. The genetics of skin cancer. Am J Med Genet C Semin Med Genet 131C:82-92 (2004) doi:10.1002/ajmg.c.30037
* Xie J et al. Activating Smoothened mutations in sporadic basal-cell carcinoma. Nature 391:90-2 (1998) PMID:9422511 [SMO]
* Gailani MR et al. The role of the human homologue of Drosophila patched in sporadic basal cell carcinomas. Nat Genet 14:78-81 (1996) PMID:8782823 [PTCH1 PTCH2]
* Friedman E et al. Nonsense mutations in the C-terminal SH2 region of the GTPase activating protein (GAP) gene in human tumours. Nat Genet 5:242-7 (1993) PMID:8275088 [RASA1]
* Stacey SN et al. A germline variant in the TP53 polyadenylation signal confers cancer susceptibility. Nat Genet 43:1098-103 (2011) PMID:21946351 [TP53]
